A compound

[Properties]
- Formula: C10H16N3O3R2

[Pathways]
- AGE-RAGE signaling pathway in diabetic complications (map04933)
- Alzheimer disease (map05010)
- Pathways of neurodegeneration - multiple diseases (map05022)
- Diabetic cardiomyopathy (map05415)
- Lipid and atherosclerosis (map05417)

[Networks]
- Alzheimer disease (nt06460)
- Pathways of neurodegeneration (nt06466)

The compound described above: [Protein]-N(epsilon)-(carboxyethyl)lysine
KEGG compound C21012
Also called: CEL-R

[Cross-references]
- PubChem: 273220341
